Suggested metabolic pathway for the cathodic electrofermentation of lactate at an applied potential of –1V vs
Propionate Production by Bioelectrochemically-Assisted Lactate Fermentation and Simultaneous CO2 Recycling. Marco Isipato, et al. Front Microbiol. 2020;11:599438. PMC7769879, F7

Suggested metabolic pathway for the cathodic electrofermentation of lactate at an applied potential of –1V vs. Ag/AgCl, and the microorganisms involved. The pathway proposed includes (i) (bio)electrochemical hydrogen production, (ii) lactate fermentation, (iii) homoacetogenesis, and (iv) butyrate production by chain elongation.
